The Complete Genome Sequence of Moorella thermoacetica (f. Clostridium thermoaceticum)
The Complete Genome Sequence of Moorella thermoacetica (f. Clostridium thermoaceticum). Elizabeth Pierce, et al. Environ Microbiol. ;10(10):2550-2573. PMC2575129, F5

Shown are pathways for growth by the Wood-Ljungdahl pathway (orange), using formate hydrogenlyase (green), or with alternate electron donors and acceptors, using NADH dehydrogenase I (blue). Under the right growth condition for each system, the system would generate a transmembrane proton gradient that could be used to drive ATP synthesis by the F1F0ATPase (grey).
